darbufelone
Homo sapiens, Comparative Toxicogenomics Database, MeSH C109268

Darbufelone results in decreased activity of protein:
- DIO1, DIO2, DIO3 (PMID 30561685)

Darbufelone results in increased activity of protein:
- CASP3, CASP8 (PMID 20352217)

Darbufelone results in increased expression of mRNA:
- CDKN1B (PMID 20352217)

Darbufelone results in increased expression of protein:
- CDKN1B (PMID 20352217)

Effects on cell and tissue processes:
- darbufelone results in increased apoptotic process, in Lung, Tumor Cells, Cultured (PMID 20352217)
- darbufelone results in decreased cell cycle, in Lung, Tumor Cells, Cultured (PMID 20352217)
- darbufelone results in decreased cell population proliferation, in Lung, Tumor Cells, Cultured (PMID 20352217)
